Reaction: CMP-N-acetylneuraminate + Fetuin <-> CMP + Sialylated fetuin (SABIO-RK)

Homo sapiens: Transferring other glycosyl groups (EC 2.4.99). Source: Sialyltransferase activity of human plasma and aortic intima is enhanced in atherosclerosis (PMID 11781157).
  - Fetuin + CMP-N-acetylneuraminate => CMP + Sialylated fetuin; tissue plasma; pH 6.8, 37 °C; concentration(unknown compound) 24.5 to 30.7 mg/ml, Km(CMP-N-acetylneuraminate) 6.01e-05 ± 7.3e-06 M, concentration(CMP-N-acetylneuraminate) 2e-06 to 0.0002 M, Vmax 3.333e-11 ± 2.417e-12 mol s^-1 g^-1, concentration(Fetuin) 7.69 mg/ml
  - Fetuin + CMP-N-acetylneuraminate => CMP + Sialylated fetuin; tissue plasma; pH 6.8, 37 °C; concentration(unknown compound) 24.5 to 30.7 mg/ml, concentration(Fetuin) 7.69 mg/ml, concentration(CMP-N-acetylneuraminate) 2e-06 to 0.0002 M, Km(CMP-N-acetylneuraminate) 7e-05 ± 5.3e-06 M, Vmax 9.917e-11 ± 6.083e-12 mol s^-1 g^-1
  - Fetuin + CMP-N-acetylneuraminate => Sialylated fetuin + CMP; tissue aorta; pH 6.8, 37 °C; Vmax 8.861e-11 ± 1.806e-11 mol s^-1 g^-1, Km(CMP-N-acetylneuraminate) 5.63e-05 ± 1.13e-05 M, concentration(CMP-N-acetylneuraminate) 2e-06 to 0.0002 M, concentration(Fetuin) 7.69 mg/ml, concentration(unknown compound) 2.45 to 3.07 mg/ml
  - Fetuin + CMP-N-acetylneuraminate => CMP + Sialylated fetuin; tissue aorta; pH 6.8, 37 °C; concentration(Fetuin) 7.69 mg/ml, concentration(CMP-N-acetylneuraminate) 2e-06 to 0.0002 M, concentration(unknown compound) 2.45 to 3.07 mg/ml, Vmax 4.556e-11 ± 2.917e-12 mol s^-1 g^-1, Km(CMP-N-acetylneuraminate) 5.66e-05 ± 1.35e-05 M
Homo sapiens: N-acetyllactosaminide alpha-2,3-sialyltransferase (EC 2.4.99.6). Source: Platelet adhesiveness and aggregation. II. Surface sialic acid, glycoprotein: N-acetylneuraminic acid transferase, and neuraminidase of human blood platelets (PMID 5082512).
  - CMP-N-acetylneuraminate + Fetuin => Sialylated fetuin + CMP; tissue platelet; pH 7.6, 37 °C; Km(Fetuin) 9e-05 M, Ki(Fetuin) 2.5e-06 M, Vmax 1.667e-09 mol s^-1 g^-1, Km(CMP-N-acetylneuraminate) 0.000675 M, Ki(CMP-N-acetylneuraminate) 1.85e-05 M
Homo sapiens: alpha-N-acetylneuraminate alpha-2,8-sialyltransferase (EC 2.4.99.8), ST8SIA1 (Q92185). Source: Purification and partial characterization of an alpha-2,8-sialyltransferase from human erythroleukemia K562 cells (PMID 11765900).
  - CMP-N-acetylneuraminate + Fetuin => Sialylated fetuin + CMP; tissue K-562 cell; rate law Michaelis-Menten; pH 6, 37 °C; Km(Fetuin) 0.00061 M, concentration(Fetuin) 0.0003 to 0.005 M, Vmax 4e-06 katal g^-1
Rattus norvegicus: beta-galactoside alpha-2,6-sialyltransferase (EC 2.4.99.1), St6gal1 (P13721). Source: The biochemical consequences of alpha2,6(N) sialyltransferase induction by dexamethasone on sialoglycoprotein expression in the rat H411e hepatoma cell line (PMID 9280318).
  - Fetuin + CMP-N-acetylneuraminate => Sialylated fetuin + CMP; tissue H4-II-E cell; rate law Michaelis-Menten; pH 6.5, 37 °C; concentration(Fetuin) 1 mg/ml, Vmax 9.306e-13 ± 1.15e-13 mol s^-1 g^-1, concentration(CMP-N-acetylneuraminate) 5e-05 to 0.002 M, Km(CMP-N-acetylneuraminate) 6.8e-05 ± 3.9e-05 M
  - Fetuin + CMP-N-acetylneuraminate => CMP + Sialylated fetuin; tissue H4-II-E cell; rate law Michaelis-Menten; pH 6.5, 37 °C; Km(Fetuin) 0.0779 ± 0.0232 mg/ml, Vmax 1.944e-13 ± 1.611e-13 mol s^-1 g^-1, concentration(Fetuin) 0.125 to 10 mg/ml, concentration(CMP-N-acetylneuraminate) 0.001 M
  - CMP-N-acetylneuraminate + Fetuin => CMP + Sialylated fetuin; tissue H4-II-E cell; activated by Dexamethasone; rate law Michaelis-Menten; pH 6.5, 37 °C; concentration(Dexamethasone) 1e-05 M, Km(CMP-N-acetylneuraminate) 0.000144 ± 2.2e-05 M, concentration(CMP-N-acetylneuraminate) 5e-05 to 0.002 M, concentration(Fetuin) 1 mg/ml, Vmax 4.306e-12 ± 1.806e-13 mol s^-1 g^-1
  - Fetuin + CMP-N-acetylneuraminate => Sialylated fetuin + CMP; tissue H4-II-E cell; activated by Dexamethasone; rate law Michaelis-Menten; pH 6.5, 37 °C; concentration(CMP-N-acetylneuraminate) 0.001 M, concentration(Dexamethasone) 1e-08 M, concentration(Fetuin) 0.125 to 10 mg/ml, Km(Fetuin) 0.132 ± 0.0551 mg/ml, Vmax 5.028e-12 ± 6.75e-13 mol s^-1 g^-1
Rattus norvegicus: alpha-N-acetylneuraminyl-2,3-beta-galactosyl-1,3-N-acetylgalactosaminide 6-alpha-sialyltransferase (EC 2.4.99.7). Source: Different reactivity of two brain sialyltransferases towards sulfhydryl reagents. Evidence for a thiol group involved in the nucleotide-sugar binding site of the NeuAc alpha 2-3Gal beta 1-3GalNAc alpha(2-6)sialyltransferase (PMID 2485232).
  - CMP-N-acetylneuraminate + Fetuin => Sialylated fetuin + CMP; tissue brain; inhibited by 5,5'-Dithiobis(2-nitrobenzoic acid)
  - Fetuin + CMP-N-acetylneuraminate => CMP + Sialylated fetuin; tissue brain; inhibited by N-Ethylmaleimide
  - Fetuin + CMP-N-acetylneuraminate => CMP + Sialylated fetuin; tissue brain; inhibited by Mersalyl acid
  - CMP-N-acetylneuraminate + Fetuin => Sialylated fetuin + CMP; tissue brain; inhibited by p-Chloromercuribenzoate
  - Fetuin + CMP-N-acetylneuraminate => Sialylated fetuin + CMP; tissue brain; inhibited by 6,6'-Dithiodinicotinic acid
  - CMP-N-acetylneuraminate + Fetuin => CMP + Sialylated fetuin; tissue brain; inhibited by N-Ethylmaleimide; rate law Inhibition; pH 6, 28 °C; concentration(N-Ethylmaleimide) 0.0004 M, concentration(Fetuin) 1.6 mg/ml, Km(CMP-N-acetylneuraminate) 2.5e-05 M, concentration(unknown compound) 0.5 mg/ml
  - Fetuin + CMP-N-acetylneuraminate => Sialylated fetuin + CMP; tissue brain; pH 6, 28 °C; Km(CMP-N-acetylneuraminate) 1.6e-05 M, concentration(unknown compound) 0.5 mg/ml, concentration(Fetuin) 1.6 mg/ml